RHEA:59000: propanal + O2 + H2O = propanoate + H2O2 + H(+)

Participants:
- propanal: CHEBI:17153; formula C3H6O, charge 0; SMILES CCC=O
- O2 [dioxygen]: CHEBI:15379; formula O2, charge 0; SMILES O=O
- H2O [water]: CHEBI:15377; formula H2O, charge 0; SMILES O
- propanoate [propionate]: CHEBI:17272; formula C3H5O2, charge -1; SMILES CCC(=O)[O-]
- H2O2 [hydrogen peroxide]: CHEBI:16240; formula H2O2, charge 0; SMILES OO
- H(+) [hydron]: CHEBI:15378; formula H, charge 1; SMILES [H+]
Reaction SMILES (left to right): [H]C(=O)CC.O=O.[H]O[H]>>CCC(=O)[O-].[H]OO[H].[H+]
Status: approved, chemically balanced.
Gene Ontology function: GO:0004031 aldehyde oxidase activity
Specific form of: an aldehyde + O2 + H2O = a carboxylate + H2O2 + H(+) (RHEA:16829)

Enzymes curated in Swiss-Prot (1 proteins, 1 organisms):
- Arabidopsis thaliana (Mouse-ear cress): AAO4, Aldehyde oxidase 4 (Q7G191; experimental; PMID:28188272)

Literature: PMID:28188272
